MNXR201135: reaction in the MetaNetX namespace

Reaction: adenosine 3',5'-bisphosphate (MNXM1103458) + 3beta-androst-5-en-17-one 3-O-(3-sulfo-beta-D-glucuronate) (MNXM1372843) + H(+) (MNXM1) = 3'-phosphoadenylyl sulfate (MNXM1104555) + 3beta-androst-5-en-17-one 3-O-(beta-D-glucuronate) (MNXM1363853)
Mass and charge balanced.

The same reaction in each source database:
- Rhea 68688: 3beta-androst-5-en-17-one 3-O-(beta-D-glucuronate) + 3'-phosphoadenylyl sulfate = 3beta-androst-5-en-17-one 3-O-(3-sulfo-beta-D-glucuronate) + adenosine 3',5'-bisphosphate + H(+)
